Putative uncharacterized protein DKFZp547K1617 (Casein kinase 1, gamma 1) (HCG2004507, isoform CRA_a) (gene DKFZp547K1617, UniProt Q9HCP0, HMDBP09483)

Organism: Homo sapiens
Type: enzyme
EC: 2.7.11.1
Domains: Pkinase (PF00069)

Associated metabolites:
Adenosine triphosphate; ADP

Gene Ontology:
Function: atp binding; protein serine/threonine kinase activity; protein kinase activity; purine nucleotide binding; adenyl nucleotide binding; kinase activity; transferase activity; binding; nucleotide binding; catalytic activity; transferase activity, transferring phosphorus-containing groups
Process: biopolymer metabolism; biopolymer modification; protein modification; physiological process; metabolism; macromolecule metabolism; protein amino acid phosphorylation

References:
PMID 12477932